ADP-L-glycero-beta-D-manno-heptose biosynthesis in Helicobacter pylori (strain HPAG1)

Class: Nucleotide-sugar biosynthesis

Sub-pathway: ADP-L-glycero-beta-D-manno-heptose from D-glycero-beta-D-manno-heptose 7-phosphate
Step 1 of 4: Bifunctional protein HldE, gene hldE (HPAG1_0841), UniProt Q1CT14, EC 2.7.1.167, 2.7.7.70
  D-glycero-beta-D-manno-heptose 7-phosphate + ATP = D-glycero-beta-D-manno-heptose 1,7-bisphosphate + ADP + H(+) [RHEA:27473]
  D-glycero-beta-D-manno-heptose 1-phosphate + ATP + H(+) = ADP-D-glycero-beta-D-manno-heptose + diphosphate [RHEA:27465]
  Evidence for the pathway: by sequence model
Step 3 of 4: Bifunctional protein HldE, gene hldE (HPAG1_0841), UniProt Q1CT14, EC 2.7.1.167, 2.7.7.70
  D-glycero-beta-D-manno-heptose 7-phosphate + ATP = D-glycero-beta-D-manno-heptose 1,7-bisphosphate + ADP + H(+) [RHEA:27473]
  D-glycero-beta-D-manno-heptose 1-phosphate + ATP + H(+) = ADP-D-glycero-beta-D-manno-heptose + diphosphate [RHEA:27465]
  Function: Catalyzes the phosphorylation of D-glycero-D-manno-heptose 7-phosphate at the C-1 position to selectively form D-glycero-beta-D-manno-heptose-1,7-bisphosphate.
  Function: Catalyzes the ADP transfer from ATP to D-glycero-beta-D-manno-heptose 1-phosphate, yielding ADP-D-glycero-beta-D-manno-heptose.
  Evidence for the pathway: by sequence model
